ELO3 (Fatty acid elongase 3, P40319), Saccharomyces cerevisiae S288c
============================================================

Lipid metabolism enzyme curated in SwissLipids (SLP:000000494). Curated reactions: 4.

- octadecanoyl-CoA + H+ + malonyl-CoA => 3-oxoeicosanoyl-CoA + CoA + CO2 [RHEA:35320]
- malonyl-CoA + eicosanoyl-CoA + H+ => CoA + 3-oxodocosanoyl-CoA + CO2 [RHEA:35328]
- docosanoyl-CoA + malonyl-CoA + H+ => 3-oxotetracosanoyl-CoA + CoA + CO2 [RHEA:36508]
- tetracosanoyl-CoA + malonyl-CoA + H+ => CoA + CO2 + 3-oxohexacosanoyl-CoA [RHEA:36516]